Organism: Limosilactobacillus reuteri subsp. reuteri (strain JCM 1112) (Lactobacillus reuteri)

Sub-pathway: riboflavin from 2-hydroxy-3-oxobutyl phosphate and 5-amino-6-(D-ribitylamino)uracil
Step 1 of 2: 6,7-dimethyl-8-ribityllumazine synthase, gene ribH (LAR_0827), UniProt B2G7B1, EC 2.5.1.78
  (2S)-2-hydroxy-3-oxobutyl phosphate + 5-amino-6-(D-ribitylamino)uracil = 6,7-dimethyl-8-(1-D-ribityl)lumazine + phosphate + 2 H2O + H(+) [RHEA:26152]
  Evidence for the pathway: by sequence model

Pathway: riboflavin biosynthesis (cofactor biosynthesis) in Limosilactobacillus reuteri subsp. reuteri (strain JCM 1112) (Lactobacillus reuteri).
